Organism: Granulibacter bethesdensis (strain ATCC BAA-1260 / CGDNIH1)

Sub-pathway: L-histidine from 5-phospho-alpha-D-ribose 1-diphosphate
Step 2 of 9: Phosphoribosyl-ATP pyrophosphatase, gene hisE (GbCGDNIH1_2229), UniProt Q0BPX5, EC 3.6.1.31
  1-(5-phospho-beta-D-ribosyl)-ATP + H2O = 1-(5-phospho-beta-D-ribosyl)-5'-AMP + diphosphate + H(+) [RHEA:22828]
  Location: Cytoplasm
  Evidence for the pathway: by sequence model
Step 3 of 9: Phosphoribosyl-AMP cyclohydrolase, gene hisI (GbCGDNIH1_0969), UniProt Q0BTI5, EC 3.5.4.19
  1-(5-phospho-beta-D-ribosyl)-5'-AMP + H2O = 1-(5-phospho-beta-D-ribosyl)-5-[(5-phospho-beta-D-ribosylamino)methylideneamino]imidazole-4-carboxamide [RHEA:20049]
  Cofactors: Mg(2+), Zn(2+)
  Location: Cytoplasm
  Evidence for the pathway: by sequence model
Step 4 of 9: 1-(5-phosphoribosyl)-5-[(5-phosphoribosylamino)methylideneamino] imidazole-4-carboxamide isomerase, gene hisA (GbCGDNIH1_2231), UniProt Q0BPX3, EC 5.3.1.16
  1-(5-phospho-beta-D-ribosyl)-5-[(5-phospho-beta-D-ribosylamino)methylideneamino]imidazole-4-carboxamide = 5-[(5-phospho-1-deoxy-D-ribulos-1-ylimino)methylamino]-1-(5-phospho-beta-D-ribosyl)imidazole-4-carboxamide [RHEA:15469]
  Location: Cytoplasm
  Evidence for the pathway: by sequence model
Step 5 of 9: Imidazole glycerol phosphate synthase subunit HisH, gene hisH (GbCGDNIH1_2233), UniProt Q0BPX1, EC 4.3.2.10, 3.5.1.2
  5-[(5-phospho-1-deoxy-D-ribulos-1-ylimino)methylamino]-1-(5-phospho-beta-D-ribosyl)imidazole-4-carboxamide + L-glutamine = D-erythro-1-(imidazol-4-yl)glycerol 3-phosphate + 5-amino-1-(5-phospho-beta-D-ribosyl)imidazole-4-carboxamide + L-glutamate + H(+) [RHEA:24793]
  L-glutamine + H2O = L-glutamate + NH4(+) [RHEA:15889]
  Location: Cytoplasm
  Evidence for the pathway: by sequence model
Step 6 of 9: Imidazoleglycerol-phosphate dehydratase, gene hisB (GbCGDNIH1_2235), UniProt Q0BPW9, EC 4.2.1.19
  D-erythro-1-(imidazol-4-yl)glycerol 3-phosphate = 3-(imidazol-4-yl)-2-oxopropyl phosphate + H2O [RHEA:11040]
  Location: Cytoplasm
  Evidence for the pathway: by sequence model
Step 7 of 9: Histidinol-phosphate aminotransferase, gene hisC (GbCGDNIH1_0140), UniProt Q0BVW4, EC 2.6.1.9
  L-histidinol phosphate + 2-oxoglutarate = 3-(imidazol-4-yl)-2-oxopropyl phosphate + L-glutamate [RHEA:23744]
  Cofactors: pyridoxal 5'-phosphate
  Evidence for the pathway: by sequence model

Pathway: L-histidine biosynthesis (amino-acid biosynthesis) in Granulibacter bethesdensis (strain ATCC BAA-1260 / CGDNIH1).
